Reaction: alpha-D-fructose (MNXM1105811) = D-glucose (MNXM1364061)
Mass and charge balanced.
Compounds:
- alpha-D-fructose (MNXM1105811; chebi:37720), C6H12O6, charge 0, SMILES OC[C@H]1O[C@@](O)(CO)[C@@H](O)[C@@H]1O
- D-glucose (MNXM1364061; chebi:4167), C6H12O6, charge 0, SMILES OC[C@H]1OC(O)[C@H](O)[C@@H](O)[C@@H]1O

The same reaction in each source database:
- SABIO-RK: alpha-D-Fructofuranose = D-Glucose

Names: xylose isomerase
EC numbers: 5.3.1.5 (xylose isomerase)
Source identifiers: SABIO-RK 9855
MetaNetX MNXR191842
